4-hydroxy-7-methoxy-3-oxo-3,4-dihydro-2H-1,4-benzoxazin-2-yl glucoside beta-D-glucosidase
Rhea reaction RHEA:33975

Enzyme classification: EC 3.2.1.182, 4-hydroxy-7-methoxy-3-oxo-3,4-dihydro-2H-1,4-benzoxazin-2-yl glucoside beta-D-glucosidase
Equation: DIMBOA beta-D-glucoside + H2O = DIMBOA + D-glucose
Left side:
- DIMBOA beta-D-glucoside [(2R)-DIMBOA glucoside]: CHEBI:37573; formula C15H19NO10, charge 0; SMILES COc1ccc2c(c1)O[C@H](O[C@@H]1O[C@H](CO)[C@@H](O)[C@H](O)[C@H]1O)C(=O)N2O
- H2O [water]: CHEBI:15377; formula H2O, charge 0; SMILES O
Right side:
- DIMBOA: CHEBI:18048; formula C9H9NO5, charge 0; SMILES COc1ccc2c(c1)OC(O)C(=O)N2O
- D-glucose [D-glucopyranose]: CHEBI:4167; formula C6H12O6, charge 0; SMILES OC[C@H]1OC(O)[C@H](O)[C@@H](O)[C@@H]1O
Reaction SMILES (left to right): COC1=CC2=C(C=C1)N(O)C(=O)[C@@H](O[C@@H]1O[C@H](CO)[C@@H](O)[C@H](O)[C@H]1O)O2.[H]O[H]>>COC1=CC=C2C(=C1)OC(O)C(=O)N2O.OC[C@H]1OC(O)[C@H](O)[C@@H](O)[C@@H]1O
Status: approved, chemically balanced.
Gene Ontology function: GO:0102726 DIMBOA glucoside beta-D-glucosidase activity
Cross-references: MetaCyc RXN-7082

Enzymes curated in Swiss-Prot (7 proteins, 3 organisms):
- Secale cereale (Rye): 4-hydroxy-7-methoxy-3-oxo-3,4-dihydro-2H-1,4-benzoxazin-2-yl glucoside beta-D-glucosidase, chloroplastic (Q9FYS3; experimental; PMID:10773341)
- Triticum aestivum (Wheat): GLU1D, 4-hydroxy-7-methoxy-3-oxo-3,4-dihydro-2H-1,4-benzoxazin-2-yl glucoside beta-D-glucosidase 1d, chloroplastic (D5MTF8; experimental; PMID:10750901, PMID:21875895); GLU1C, 4-hydroxy-7-methoxy-3-oxo-3,4-dihydro-2H-1,4-benzoxazin-2-yl glucoside beta-D-glucosidase 1c, chloroplastic (Q1XH04; experimental; PMID:10750901, PMID:16751439); GLU1B, 4-hydroxy-7-methoxy-3-oxo-3,4-dihydro-2H-1,4-benzoxazin-2-yl glucoside beta-D-glucosidase 1b, chloroplastic (Q1XH05; experimental; PMID:10750901, PMID:16751439); GLU1A, 4-hydroxy-7-methoxy-3-oxo-3,4-dihydro-2H-1,4-benzoxazin-2-yl glucoside beta-D-glucosidase 1a, chloroplastic (Q1XIR9; experimental; PMID:10750901, PMID:16751439)
- Zea mays (Maize): GLU1, 4-hydroxy-7-methoxy-3-oxo-3,4-dihydro-2H-1,4-benzoxazin-2-yl glucoside beta-D-glucosidase 1, chloroplastic (P49235; experimental; PMID:10099619); GLU2, 4-hydroxy-7-methoxy-3-oxo-3,4-dihydro-2H-1,4-benzoxazin-2-yl glucoside beta-D-glucosidase 2, chloroplastic (Q41761; experimental; PMID:10099619)

Literature: PMID:11106394, PMID:10773341, PMID:10099619, PMID:10750901, PMID:21421370, PMID:16751439
